Alpha-ribazole biosynthesis in Geobacter sp. (strain M21)

Class: Nucleoside biosynthesis

Sub-pathway: alpha-ribazole from 5,6-dimethylbenzimidazole
Step 1 of 2: Nicotinate-nucleotide--dimethylbenzimidazole phosphoribosyltransferase, gene cobT (GM21_3897), UniProt C6E7Q4, EC 2.4.2.21
  5,6-dimethylbenzimidazole + nicotinate beta-D-ribonucleotide = alpha-ribazole 5'-phosphate + nicotinate + H(+) [RHEA:11196]
  Function: Catalyzes the synthesis of alpha-ribazole-5'-phosphate from nicotinate mononucleotide (NAMN) and 5,6-dimethylbenzimidazole (DMB).
  Evidence for the pathway: by sequence model
